GOLGA1: innate immunity interactions
Curated in InnateDB. Organism: Homo sapiens.

ATF4 interacts with GOLGA1 (physical association). two hybrid, PMID 25416956